Regulon: RhaR regulon
Organism: Rhizobium etli CFN 42
Source: RegPrecise 3
Regulator type: Transcription factor
Regulation mode: repressor
Size: 9 genes in 2 operons
Method: comparative genomics reconstruction; positions are relative to the first gene's start codon
Biological process: Rhamnose utilization
Effector: Rhamnose
Regulator family: DeoR
Regulator locus tag: RHE_PE00290
Regulog: RhaR - Rhizobiales

Regulated operons:
- rhaEW-rhaI. Sites: TCAATCA-(3)-ACGATCA at -152 (score 6.4); ATAATCG-(3)-TTGATCG at -111 (score 6.6); TTGATCG-(3)-TCGATTG at -101 (score 6.6). Genes: rhaEW (RHE_PE00291): Rhamnulose-1-phosphate aldolase (EC 4.1.2.19) / Lactaldehyde dehydrogenase (EC 1.2.1.22); rhaI (RHE_PE00292): L-rhamnose isomerase (EC 5.3.1.14).
- rhaR-rhaF-rhaG-rhaH-rhaJ-rhaM-rhaK. Sites: TCAATCG-(3)-ACGATCA at -115 (score 6.4); ACGATCA-(3)-TCGATTA at -105 (score 6.4); ATGATCG-(3)-ATGATTG at -64 (score 6.7). Genes: rhaR (RHE_PE00290): Predicted transcriptional regulator for rhamnose utilization, DeoR family; rhaF (RHE_PE00289): L-rhamnose ABC transporter, periplasmic rhamnose-binding protein; rhaG (RHE_PE00288): L-rhamnose ABC transporter, duplicated ATP-binding component; rhaH (RHE_PE00287): L-rhamnose ABC transporter, permease component 1; rhaJ (RHE_PE00286): L-rhamnose ABC transporter, permease component 2; rhaM (RHE_PE00285): L-rhamnose mutarotase; rhaK (RHE_PE00284): putative rhamnulokinase.
